Calpain Inhibition Decreases Inflammatory Protein Expression In Vessel Walls In A Model Of Chronic Myocardial Ischemia
Calpain Inhibition Decreases Inflammatory Protein Expression In Vessel Walls In A Model Of Chronic Myocardial Ischemia. Brittany A. Potz, et al. Surgery. ;161(5):1394-1404. PMC5404979, Figure 6

Motifolio PPT Drawing Toolkit and the PyMOL Molecular Graphics System, Version 1.8 Schrödinger, LLC were used for designing the figure. nuclear factor kappa B (NFkB (p65)), interferon gamma (IFN--γ), vascular cell adhesion molecule (VCAM), inducible nitric oxide synthase ( iNOS), tumor necrosis factor alpha (TNF-α), interleukin-1 (IL-1), intercellular adhesion molecule (ICAM), protein kinase C alpha (PKC-α), inhibitor of nuclear factor kappa-B kinase 1 (IKK1), inhibitor of nuclear factor kappa-B kinase 2 (IKK2), myeloid differentiation primary response gene 88 (MyD88), metadherin, signal transducer and activator of transcription 1 (Stat1), c-Jun N-terminal kinase ½ (JNK ½)

Possible Homo sapiens genes, matched automatically to the figure's text: ICAM4, ICAM2, IL1A, ICAM1, REL, ICAM3, ICAM5, NFKBIA, NFKB1, RELA, RELB, IL1B, NFKB2, STAT1, TNF, MYD88
